Organism: Prochlorococcus marinus subsp. pastoris (strain CCMP1986 / NIES-2087 / MED4)

Member: Cobyric acid synthase, gene cobQ (PMM1160), UniProt Q7V0U2
  Function: Catalyzes amidations at positions B, D, E, and G on adenosylcobyrinic A,C-diamide. NH(2) groups are provided by glutamine, and one molecule of ATP is hydrogenolyzed for each amidation.
  Evidence for the pathway: by sequence model

Sub-pathway: cob(II)yrinate a,c-diamide from sirohydrochlorin (anaerobic route)
Step 6 of 10: Cobalt-precorrin-5B C(1)-methyltransferase, gene cbiD (PMM0036), UniProt Q7V3N8, EC 2.1.1.195
  Co-precorrin-5B + S-adenosyl-L-methionine = Co-precorrin-6A + S-adenosyl-L-homocysteine [RHEA:26285]
  Evidence for the pathway: by sequence model

Pathway: adenosylcobalamin biosynthesis (cofactor biosynthesis) in Prochlorococcus marinus subsp. pastoris (strain CCMP1986 / NIES-2087 / MED4).
